Dimethyl Sulfoxide
Schmidtea mediterranea, Comparative Toxicogenomics Database, MeSH D004121

Effects on cell and tissue processes:
- Dimethyl Sulfoxide results in increased locomotion involved in locomotory behavior (PMID 24964768)
- Dimethyl Sulfoxide results in decreased regeneration (PMID 24964768)
- Dimethyl Sulfoxide results in increased stem cell proliferation, in Mesenchymal Stem Cells (PMID 24964768)
